Reaction: 2-palmitoylglycerophosphocholine [side 1] = 2-palmitoylglycerophosphocholine [side 2]
Mass and charge balanced. Transport between compartments.
Compounds:
- 2-palmitoylglycerophosphocholine (named as in the source reaction)

The same reaction in each source database:
- BiGG: 2-Palmitoylglycerophosphocholine [model boundary] = 2-Palmitoylglycerophosphocholine [extracellular]
- BiGG: 2-Palmitoylglycerophosphocholine [cytosol] = 2-Palmitoylglycerophosphocholine [extracellular]

Names: Exchange of 2-Palmitoylglycerophosphocholine; Transport of 2-Palmitoylglycerophosphocholine

Source identifiers: BiGG EX_pchol2palm_hs_e, BiGG PCHOL2PALM_HSte
MetaNetX MNXR156964
